Pathway: L-proline biosynthesis
Organism: Salinispora tropica (strain ATCC BAA-916 / DSM 44818 / JCM 13857 / NBRC 105044 / CNB-440)

Class: Amino-acid biosynthesis

Sub-pathway: L-glutamate 5-semialdehyde from L-glutamate
Step 2 of 2: Gamma-glutamyl phosphate reductase, gene proA (Strop_0385), UniProt A4X1X0, EC 1.2.1.41
  L-glutamate 5-semialdehyde + phosphate + NADP(+) = L-glutamyl 5-phosphate + NADPH + H(+) [RHEA:19541]
  Location: Cytoplasm
  Function: Catalyzes the NADPH-dependent reduction of L-glutamate 5-phosphate into L-glutamate 5-semialdehyde and phosphate. The product spontaneously undergoes cyclization to form 1-pyrroline-5-carboxylate.
  Evidence for the pathway: by sequence model
